Peptide Hormone Insulin Regulates Function, Expression, and SUMOylation of Organic Anion Transporter 3
Peptide Hormone Insulin Regulates Function, Expression, and SUMOylation of Organic Anion Transporter 3. Jinghui Zhang, et al. AAPS J. ;23(2):41-41. PMC9536509, F9

Insulin regulated OAT3 function, expression, and SUMOylation through PKA/PKB signaling pathway.
